Relations of Homo sapiens PRIM2 in Comparative Toxicogenomics Database, through Pathway Commons
This database curates links between chemicals and genes. Its gene-to-gene pairs are inferred by rule, often only because both genes are linked to the same chemical, so the cited papers may not show a direct effect.

PRIM2 has its expression controlled by FGF2 [PMID 37664457]; INS [PMID 28628672]; NOG [PMID 27188386].
PRIM2 is affected by (-)-epigallocatechin 3-gallate [PMID 22079256]; 17beta-estradiol [PMID 19167446]; 3-isobutyl-1-methyl-7H-xanthine [PMID 28628672]; 4,4'-sulfonyldiphenol [PMID 28628672]; Dasatinib [PMID 20579391]; Enterolactone [PMID 19167446]; Manganese [PMID 17175027]; N(alpha)-methyl-L-tryptophan [PMID 31054353]; N-Nitrosopyrrolidine [PMID 32234424]; Resveratrol [PMID 19167446]; aflatoxin B1 [PMID 19770486, 22100608]; all-trans-retinoic acid [PMID 33167477]; amiodarone [PMID 19774075]; auramine O [PMID 28722353]; benzene [PMID 16188086]; benzo[a]pyrene [PMID 17942131, 19770486, 20064835, 20106945, 20504355, 21632981 and 3 more]; benzo[a]pyrene diol epoxide I [PMID 20382639]; bisphenol A [PMID 28628672, 31601247, 36347119, 37567409]; bisphenol F [PMID 28628672]; caffeine [PMID 35688186]; cannabidiol [PMID 36519830]; cisplatin [PMID 19561079]; coumestrol [PMID 19167446]; cyclosporin A [PMID 17942131, 20106945, 21632981]; dexamethasone [PMID 28628672].
PRIM2 is affected by dicrotophos [PMID 28302478]; dorsomorphin [PMID 27188386]; equol [PMID 16865672]; fulvestrant [PMID 31601247]; hydrogen peroxide [PMID 18951874]; indometacin [PMID 28628672]; ivermectin [PMID 32959892]; manganese(II) chloride [PMID 17175027]; methyl methanesulfonate [PMID 23649840]; phenylmercury acetate [PMID 26272509, 27188386]; potassium chromate [PMID 22079256]; succimer [PMID 26378955]; theophylline [PMID 18951874]; thimerosal [PMID 27188386]; trichostatin A [PMID 24935251]; valproic acid [PMID 23179753, 24935251]; vorinostat [PMID 27188386].